# Star, steroidogenic acute regulatory protein (Rattus norvegicus)

Lipid-related gene in the LIPID MAPS Proteome Database (LMP012526). Gene ID 25557. UniProt P97826.

Alternate names: steroidogenic acute regulatory protein, mitochondrial; stARD1; START domain-containing protein 1;
Map Location: 16q12.4
Summary: transports cholesterol from the outer mitochondrial membrane to the inner mitochondrial membrane; plays a role in steroidogenesis [RGD, Feb 2006]
Function: Plays a key role in steroid hormone synthesis by enhancing the metabolism of cholesterol into pregnenolone. Mediates the transfer of cholesterol from the outer mitochondrial membrane to the inner mitochondrial membrane where it is cleaved to pregnenolone (By similarity)
Pathway: Steroid metabolism; cholesterol metabolism.
Similarity: Contains 1 START domain. {ECO:0000255 PROSITE- ProRule:PRU00197}.
Subcellular Location: Mitochondrion.
Subunit: May interact with TSPO
KEGG pathways: Ovarian steroidogenesis
Reactome pathways: Metabolism; Metabolism of lipids and lipoproteins; Metabolism of steroid hormones and vitamin D; Pregnenolone biosynthesis
GO function: cholesterol binding (IEA); cholesterol transporter activity (TAS)
GO process: bile acid biosynthetic process (IDA); biphenyl metabolic process (IEP); brain development (IEP); cellular response to alkaloid (IEP); cellular response to antibiotic (IEP); cellular response to cadmium ion (IEP); cellular response to cAMP (IEP); cellular response to dexamethasone stimulus (IEP); cellular response to epinephrine stimulus (IEP); cellular response to fibroblast growth factor stimulus (IEP); cellular response to follicle-stimulating hormone stimulus (IEP); cellular response to glucose stimulus (IEP); cellular response to gonadotropin stimulus (IEP); cellular response to growth hormone stimulus (IEP); cellular response to insulin stimulus (IEP); cellular response to interferon-alpha (IMP); cellular response to interferon-gamma (IEP); cellular response to lipopolysaccharide (IEP); cellular response to luteinizing hormone stimulus (IEP); cellular response to metal ion (IEP); cellular response to organic cyclic compound (IEP); cellular response to transforming growth factor beta stimulus (IEP); cholesterol metabolic process (IEA); circadian rhythm (IEP); circadian sleep/wake cycle, REM sleep (IEP); dibenzo-p-dioxin metabolic process (IEP); diterpenoid metabolic process (IEP); estrogen biosynthetic process (IMP); fractalkine metabolic process (IEP); glucocorticoid metabolic process (IEA); insecticide metabolic process (IEP); intracellular cholesterol transport (IEP); male gonad development (IEP); negative regulation of neuron apoptotic process (IMP); organic acid metabolic process (IEP); phenol-containing compound metabolic process (IEP); phthalate metabolic process (IEP); positive regulation of gene expression (IMP); positive regulation of neurogenesis (IMP); progesterone biosynthetic process (IEP); regulation of neuronal synaptic plasticity (IMP); regulation of steroid biosynthetic process (IEA); response to activity (IEP); response to antibiotic (IEP); response to corticosterone (IEP); response to drug (IEP); response to estrogen (IEP); response to ethanol (IEP); response to fungicide (IEP); response to gonadotropin (IEP); response to herbicide (IEP); response to hydrogen peroxide (IEP); response to insecticide (IEP); response to ionizing radiation (IEP); response to lead ion (IEP); response to leptin (IEP); response to nicotine (IEP); response to nutrient (IEP); response to nutrient levels (IEP); response to organic cyclic compound (IEP); response to organic substance (IEP); response to peptide hormone (IEP); response to steroid hormone (IEP); response to toxic substance (IEP); steroid biosynthetic process (TAS); testosterone biosynthetic process (IEP)
GO component: cytosol (IDA); mitochondrial crista (IDA); mitochondrial intermembrane space (IDA); neuronal cell body (IDA); neuron projection (IDA)
Domains: START-like domain; START_lipid-bd_dom; Steroidogenic acute regulatory protein-like